SBML model, repository matthiaskoenig/sbmlutils: NNF.ode

XPP model
This model was converted from XPP ode format to SBML using sbmlutils-0.1.5a6.
########################################################################## # Simple model of circadian clock with NNF structure # Generated: 12-Sep-2012 00:40:09 # Generated by Jae Kyoung Kim and Daniel Forger by using SBtoolbox2 # This file can be used by XPPAUT for simulation and # bifurcation analysis. ##########################################################################
######################################################## # DIFFERENTIAL EQUATIONS ######################################################## M'=ao*(A-P-Kd+((A-P-Kd)^2+4*A*Kd)^0.5)/(2*A)-bo*M Pc'=at*M-bt*Pc P'=ah*Pc-bh*P R'=ro*(A-P-Kd+((A-P-Kd)^2+4*A*Kd)^0.5)/(2*A)-do*R A'=rt/R-dt*A
######################################################## # PARAMETERS ######################################################## param ao=1 param at=1 param ah=1 param bo=1 param bt=1 param bh=1 param ro=1 param rt=0.0043 param do=0.2 param dt=0.2 param Kd=1e-05
######################################################## # FUNCTIONS ######################################################## power(x,y)=x^y
######################################################## # INITIAL CONDITIONS ######################################################## M(0)=0.1 Pc(0)=0.1 P(0)=0.1 R(0)=0.1 A(0)=0.1
######################################################## # INTEGRATOR SETTINGS AND DONE ######################################################## @ method=stiff @ bounds=100000 @ maxstor=20000 done
This file has been produced by sbmlutils.
Copyright © 2017 Matthias Koenig
Redistribution and use of any part of this model, with or without modification, are permitted provided that the following conditions are met:
Redistributions of this SBML file must retain the above copyright notice, this list of conditions and the following disclaimer.
Redistributions in a different form must reproduce the above copyright notice, this list of conditions and the following disclaimer in the documentation and/or other materials provided with the distribution.


Rules and equations
- d(M)/dt = ao * (A - P - Kd + ((A - P - Kd)^2 + 4 * A * Kd)^0.5) / (2 * A) - bo * M
- d(Pc)/dt = at * M - bt * Pc
- d(P)/dt = ah * Pc - bh * P
- d(R)/dt = ro * (A - P - Kd + ((A - P - Kd)^2 + 4 * A * Kd)^0.5) / (2 * A) - do * R
- d(A)/dt = rt / R - dt * A
- (variable not named in the file) = x^y

Functions
- max(x, y) = {x if x > y; otherwise y}
- min(x, y) = {x if x < y; otherwise y}
- heav(x) = {0 if x < 0; 1 if x > 0}

Parameters
ao = 1; at = 1; ah = 1; bo = 1; bt = 1; bh = 1; ro = 1; rt = 0.0043; do = 0.2; dt = 0.2; Kd = 1e-05; M = 0.1
Pc = 0.1; P = 0.1; R = 0.1; A = 0.1